Source: MetaCyc pathway diagram

Processes:
1. H+ + daidzein + NADPH => NADP+ + (S)-dihydrodaidzein
   catalysed by: daidzein reductase
2. H+ + (S)-dihydrodaidzein + O2 + NADPH => (3R)-2'-hydroxydihydrodaidzein + H2O + NADP+
3. H+ + daidzein + NADPH + O2 => 2'-hydroxydaidzein + H2O + NADP+
   catalysed by: isoflavone 2'-hydroxylase; isoflavone-2'-hydroxylase
4. NADPH + 2'-hydroxydaidzein + H+ => (3R)-2'-hydroxydihydrodaidzein + NADP+
5. (3R)-2'-hydroxydihydrodaidzein => H2O + 3,9-dihydroxypterocarp-6a-en
6. 3,9-dihydroxypterocarp-6a-en => coumestrol

The pathway described above is: coumestrol biosynthesis

Identifier: PWY-6332
